Pathway figure: An Overview of Glycosylation and its Impact on Cardiovascular Health and Disease
Paper: An Overview of Glycosylation and its Impact on Cardiovascular Health and Disease. Karen Julissa Loaeza-Reyes, et al. Front Mol Biosci. 2021;8:751637. PMC8635159, F3
Candidate Homo sapiens genes, from OCR of the figure and alias matching: GPI, GNPNAT1, OGA

Caption: The hexosamine biosynthetic pathway (HBP) is responsible for the production of UDP-N-acetylglucosamine (UDP-GlcNAc), the substrate for protein glycosylation. Glucose is phosphorylated by hexokinase (HK) producing glucose-6-phosphate, which is converted into fructose-6-phosphate by phosphoglucose isomerase (GPI). At this point (F6P) can come into the HBP or continue through glycolysis to produce pyruvate. In the rate limiting step of the HBP (GFPT1/GFAT) -glutamine-fructose-aminotransferase catalyzes the conversion of fructose-6-phosphate and the amino group donor, glutamine to glucosamine-6-phosphate (GlcN-6P) and glutamate (Glu). The subsequent reaction is catalyzed by glucosamine-6-phosphate N-acetyltransferase (GNPNAT1) transform glucosamine-6-phosphate and acetyl-coenzyme A (Ac-CoA) to N-acetylglucosamine-1-phosphate (GlcNAc-1P) and CoA. Then, the phosphoglucomutase 3 (PGM3/AGM1) converts (GlcNAc-6P) to N-acetylglucosamine-1-phosphate (GlcNAc-1P). The following enzymatic reaction UDP-N-acetylglucosamine pyrophosphorylase 1(UAP1) utilizes GlcNAc-1P and UTP for the synthesis of uridine diphosphate N-acetylglucosamine (UDP-GlcNAc), Enzymes are involved (blue ovals), Thiamet G is an inhibitor of enzyme O-GlcNAcase.
